ModelSEED biochemistry: compounds

oxametacin (cpd47054): formula C19H17ClN2O4, charge 0, mass 372.807; SMILES COc1ccc2c(c1)c(CC(=O)NO)c(C)n2C(=O)c1ccc(Cl)cc1; InChIKey AJRNYCDWNITGHF-UHFFFAOYSA-N; synonyms 1-(4-Chlorobenzoyl)-N-hydroxy-5-methoxy-2-methyl-1H-indole-3-acetamide; 1-(p-Chlorobenzoyl)-5-methoxy-2-methyl-3-indolylacetohydroxamic acid; 1-(p-Chlorobenzoyl)-5-methoxy-2-methylindole-3-acetohydroxamic acid; 2-[1-(4-chlorobenzoyl)-5-methoxy-2-methyl-1H-indol-3-yl]-N-hydroxyacetamide; Indoxamic acid; oxametacina; oxametacine; oxametacinum; MetaCyc CPD-25110
enprofylline (cpd47055): formula C8H10N4O2, charge 0, mass 194.193; SMILES CCCn1c(=O)[nH]c(=O)c2[nH]cnc21; InChIKey SIQPXVQCUCHWDI-UHFFFAOYSA-N; synonyms 3,7-dihydro-3-propyl-1H-purine-2,6-dione; 3-Propyl-3,7-dihydro-purine-2,6-dione; 3-n-propylxanthine; 3-propyl-3,7-dihydro-1H-purine-2,6-dione; 3-propylxanthine; enprofilina; enprofyllinum; MetaCyc CPD-25077
lornoxicam (cpd47056): formula C13H9ClN3O4S2, charge -1, mass 371.813; SMILES CN1[C-](C(=O)Nc2ccccn2)C(=O)c2sc(Cl)cc2S1(=O)=O; InChIKey ZGKRVZDKXBUDGZ-UHFFFAOYSA-N; synonyms 6-chloro-4-hydroxy-2-methyl-N-(pyridin-2-yl)-2H-thieno[2,3-e][1,2]thiazine-3-carboxamide 1,1-dioxide; CCRIS 8589; Chlortenoxicam; Ro 13-9297; lornoxicamum; MetaCyc CPD-25059
balsalazide disodium (cpd47057): formula C17H17N3Na2O8, mass 437.316; MetaCyc CPD-24874
ampiroxicam (cpd47058): formula C20H21N3O7S, charge 0, mass 447.462; SMILES CCOC(=O)OC(C)OC1=C(C(=O)Nc2ccccn2)N(C)S(=O)(=O)c2ccccc21; InChIKey LSNWBKACGXCGAJ-UHFFFAOYSA-N; synonyms CP 65703; CP-65703; Flucam; ampiroxicamum; carbonic acid ethyl 1-({2-methyl-3-[(2-pyridinylamino)carbonyl]-2H-1,2-benzothiazin-4-yl}oxy)ethyl ester S,S-dioxide; ethyl 1-{[2-methyl-1,1-dioxido-3-(pyridin-2-ylcarbamoyl)-2H-1,2-benzothiazin-4-yl]oxy}ethyl carbonate; MetaCyc CPD-25185
naproxen sodium (cpd47059): formula C14H13NaO3, mass 252.245; synonyms (-)-sodium (S)-6-methoxy-alpha-methyl-2-naphthaleneacetate; sodium (2S)-2-(6-methoxy-2-naphthyl)propanoate; MetaCyc CPD-25128
loxoprofen sodium (cpd47060): formula C15H17NaO3, mass 268.287; synonyms loxoprofen sodium salt; sodium 2-{4-[(2-oxocyclopentyl)methyl]phenyl}propanoate; MetaCyc CPD-25107
dipropylsulfanylphosphinate (cpd47061): formula C6H14O2PS2, charge -1, mass 213.269; SMILES CCCSP(=O)([O-])SCCC; InChIKey WRKUPFMPTHCAHW-UHFFFAOYSA-M; MetaCyc CPD-22351; reaction: H2O + Ethoprophos <=> H+ + Ethanol + dipropylsulfanylphosphinate (rxn59636)
tenoxicam (cpd47062): formula C13H10N3O4S2, charge -1, mass 337.368; SMILES CN1[C-](C(=O)Nc2ccccn2)C(=O)c2sccc2S1(=O)=O; InChIKey PWENMABTCLBDBX-UHFFFAOYSA-N; synonyms 4-hydroxy-2-methyl-N-(pyridin-2-yl)-2H-thieno[2,3-e][1,2]thiazine-3-carboxamide 1,1-dioxide; Mobiflex; Tilcotil; tenoxicamum; MetaCyc CPD-25091
ibuproxam (cpd47063): formula C13H19NO2, charge 0, mass 221.299; SMILES CC(C)Cc1ccc(C(C)C(=O)NO)cc1; InChIKey BYPIURIATSUHDW-UHFFFAOYSA-N; synonyms N-hydroxy-2-(4-isobutylphenyl)propanamide; ibuproxamum; p-Isobutylhydratropohydroxamic acid; MetaCyc CPD-25073
biphenyl-4-ylacetate (cpd47064): formula C14H11O2, charge -1, mass 211.24; SMILES O=C([O-])Cc1ccc(-c2ccccc2)cc1; InChIKey QRZAKQDHEVVFRX-UHFFFAOYSA-M; synonyms 4-biphenylacetic acid; 4-biphenylylacetic acid; 4-carboxymethylbiphenyl; Dolinac; Felbinac; [1,1'-biphenyl]-4-ylacetic acid; biphenyl-4-ylacetic acid; p-biphenylylacetic acid; MetaCyc CPD-25056
(S)-etodolac (cpd47065): formula C17H20NO3, charge -1, mass 286.35; SMILES CCc1cccc2c3c([nH]c12)[C@](CC)(CC(=O)[O-])OCC3; InChIKey NNYBQONXHNTVIJ-KRWDZBQOSA-M; synonyms (+)-[1,8-diethyl-1,3,4,9-tetrahydropyrano[3,4-b]indol-1-yl]acetic acid; (+)-etodolac; (S)-(+)-etodolac; [(1S)-1,8-diethyl-1,3,4,9-tetrahydropyrano[3,4-b]indol-1-yl]acetic acid; MetaCyc CPD-25207
salsalate (cpd47066): formula C14H9O5, charge -1, mass 257.222; SMILES O=C(Oc1ccccc1C(=O)[O-])c1ccccc1O; InChIKey WVYADZUPLLSGPU-UHFFFAOYSA-M; synonyms 2-Carboxyphenyl salicylate; 2-[(2-hydroxybenzoyl)oxy]benzoic acid; Disalcid; Disalicylic acid; Disalicylsaeure; O-Salicylcylsalicylsaeure; Salicylic acid bimolecular ester; Salicyloxysalicylic acid; MetaCyc CPD-25180
(S)-ketorolac (cpd47068): formula C15H12NO3, charge -1, mass 254.265; SMILES O=C(c1ccccc1)c1ccc2n1CC[C@@H]2C(=O)[O-]; InChIKey OZWKMVRBQXNZKK-NSHDSACASA-M; synonyms (-)-ketorolac; (1S)-5-benzoyl-2,3-dihydro-1H-pyrrolizine-1-carboxylic acid; (S)-(-)-ketorolac; MetaCyc CPD-25160
metamizole sodium (cpd47069): formula C13H16N3NaO4S, mass 333.337; synonyms Algocalmin; Analgin; Analgin (sodium salt); Methampyrone; Methylmelubrin; Mexican aspirin; Neomelurbrin; Noraminophenazone methanesulfonate sodium salt; MetaCyc CPD-25144
fenoprofen calcium (cpd47070): formula C30H30CaO8, mass 558.642; synonyms (+-)-alpha-methyl-3-phenoxybenzeneacetic acid calcium salt dihydrate; calcium (+-)--phenoxyhydratropate dihydrate; calcium (+-)-2-(3-phenoxyphenyl)propionate dihydrate; calcium 2-(3-phenoxyphenyl)propionate dihydrate; calcium 2-(m-phenoxyphenyl)propionate dihydrate; calcium alpha-(m-phenoxyphenyl)propionate dihydrate; calcium alpha-methyl-3-phenoxybenzeneacetate dihydrate; fenoprofen calcium 2H2O; MetaCyc CPD-25123
flunoxaprofen (cpd47071): formula C16H11FNO3, charge -1, mass 284.266; SMILES C[C@H](C(=O)[O-])c1ccc2oc(-c3ccc(F)cc3)nc2c1; InChIKey ARPYQKTVRGFPIS-VIFPVBQESA-M; synonyms (+)-2-(p-Fluorophenyl)-alpha-methyl-5-benzoxazoleacetic acid; (2S)-2-[2-(4-fluorophenyl)-1,3-benzoxazol-5-yl]propanoic acid; (S)-(+)-Flunoxaprofen; (S)-2-(4-Fluorophenyl)-alpha-methyl-5-benzoxazoleacetic acid; flunoxaprofene; flunoxaprofeno; flunoxaprofenum; MetaCyc CPD-25104
glafenine (cpd47072): formula C19H17ClN2O4, charge 0, mass 372.807; SMILES O=C(OCC(O)CO)c1ccccc1Nc1ccnc2cc(Cl)ccc12; InChIKey GWOFUCIGLDBNKM-UHFFFAOYSA-N; synonyms 2,3-Dihydroxypropyl N-(7-chloro-4-quinolyl) anthranilate; 2,3-dihydroxypropyl 2-[(7-chloroquinolin-4-yl)amino]benzoate; 4-((2-Carboxyphenyl)amino)-7-chloroquinoline alpha-monoglyceride; 4-(2'-beta,gamma-Dihydroxypropoxycarbonylphenylamino)-7-chloroquinoline; Glafenin; Glaphenin; Glaphenine; Glicafan; MetaCyc CPD-25088
dihydrocodeine (cpd47073): formula C18H24NO3, charge 1, mass 302.392; SMILES COc1ccc2c3c1O[C@H]1[C@@H](O)CC[C@H]4[C@@H](C2)[NH+](C)CC[C@@]341; InChIKey RBOXVHNMENFORY-DNJOTXNNSA-O; synonyms codhydrine; cohydrin; dehacodin; dihydroneopine; hydrocodeine; MetaCyc CPD-21989
tolmetin sodium dihydrate (cpd47074): formula C15H18NNaO5, mass 315.301; synonyms sodium 1-methyl-5-p-toluoylpyrrole-2-acetate dihydrate; sodium [1-methyl-5-(4-methylbenzoyl)-1H-pyrrol-2-yl]acetate--water (1/2); sodium tolmetin dihydrate; tolectin; tolmetin sodium; MetaCyc CPD-25070
amlexanox (cpd47075): formula C16H13N2O4, charge -1, mass 297.29; SMILES CC(C)c1ccc2oc3nc(N)c(C(=O)[O-])cc3c(=O)c2c1; InChIKey SGRYPYWGNKJSDL-UHFFFAOYSA-M; synonyms 2-Amino-7-isopropyl-5-oxo-5H-(1)benzopyrano(2,3-b)pyridine-3-carboxylic acid; 2-amino-5-oxo-7-(propan-2-yl)-5H-chromeno[2,3-b]pyridine-3-carboxylic acid; amlexanoxo; amlexanoxum; MetaCyc CPD-25053
proglumetacin (cpd47076): formula C46H59ClN5O8, charge 1, mass 845.454; SMILES CCCN(CCC)C(=O)C(CCC(=O)OCCC[NH+]1CCN(CCOC(=O)Cc2c(C)n(C(=O)c3ccc(Cl)cc3)c3ccc(OC)cc23)CC1)NC(=O)c1ccccc1; InChIKey PTXGHCGBYMQQIG-UHFFFAOYSA-O; synonyms 3-[4-(2-{2-[1-(4-chlorobenzoyl)-5-methoxy-2-methyl-1H-indol-3-yl]acetoxy}ethyl)piperazin-1-yl]propyl N(2)-benzoyl-N,N-dipropyl-alpha-glutaminate; proglumetacina; proglumetacine; proglumetacinum; MetaCyc CPD-25201
lonazolac (cpd47078): formula C17H12ClN2O2, charge -1, mass 311.747; SMILES O=C([O-])Cc1cn(-c2ccccc2)nc1-c1ccc(Cl)cc1; InChIKey XVUQHFRQHBLHQD-UHFFFAOYSA-M; synonyms 3-(p-Chlorophenyl)-1-phenylpyrazole-4-acetic acid; [3-(4-chlorophenyl)-1-phenyl-1H-pyrazol-4-yl]acetic acid; lonazolaco; lonazolacum; MetaCyc CPD-25157
2-{[({2-[({[2-({[(2-{[bis(4-methoxyphenyl)(phenyl)methoxy]methyl}-5-(5-methyl-2,4-dioxo-3H-pyrimidin-1-yl)oxolan-3-yl)oxy(2-cyanoethoxy)phosphoryl]oxy}methyl)-5-{5-methyl-2,4-dioxo-3-[3,4,5-tris(octadecyloxy)benzoyl]pyrimidin-1-yl}oxolan-3-yl]oxy(2-cyanoethoxy)phosphoryl}oxy)methyl]-5-(5-methyl-2,4-dioxo-3H-pyrimidin-1-yl)oxolan-3-yl}oxy(2-cyanoethoxy)phosphoryl)oxy]methyl}-5-{5-methyl-2,4-dioxo-3-[3,4,5-tris(heptadecyloxy)benzoyl]pyrimidin-1-yl}oxolan-3-yl 4-oxopentanoate (cpd47079): formula C194H304N11O38P3, charge 0, mass 3491.508; SMILES CCCCCCCCCCCCCCCCCCOc1cc(C(=O)n2c(=O)c(C)cn(C3CC(OP(=O)(OCCC#N)OCC4OC(n5cc(C)c(=O)[nH]c5=O)CC4OP(=O)(OCCC#N)OCC4OC(n5cc(C)c(=O)n(C(=O)c6cc(OCCCCCCCCCCCCCCCCC)c(OCCCCCCCCCCCCCCCCC)c(OCCCCCCCCCCCCCCCCC)c6)c5=O)CC4OC(=O)CCC(C)=O)C(COP(=O)(OCCC#N)OC4CC(n5cc(C)c(=O)[nH]c5=O)OC4COC(c4ccccc4)(c4ccc(OC)cc4)c4ccc(OC)cc4)O3)c2=O)cc(OCCCCCCCCCCCCCCCCCC)c1OCCCCCCCCCCCCCCCCCC; InChIKey UJDPXXQLWFUVED-UHFFFAOYSA-N; synonyms richard G; MetaCyc CPD-21848
(R)-flurbiprofen (cpd47080): formula C15H12FO2, charge -1, mass 243.257; SMILES C[C@@H](C(=O)[O-])c1ccc(-c2ccccc2)c(F)c1; InChIKey SYTBZMRGLBWNTM-SNVBAGLBSA-M; synonyms (-)-(2R)-2-(2-fluorobiphenyl-4-yl)propanoic acid; (2R)-2-(2-fluoro-[1,1'-biphenyl-4-yl])propanoic acid; (2R)-2-(2-fluorobiphenyl-4-yl)propanoic acid; (R)-2-fluoro-alpha-methyl(1,1'-biphenyl)-4-acetic acid; Flurizan; Tarenflurbil; MetaCyc CPD-25139
almotriptan (cpd47081): formula C17H26N3O2S, charge 1, mass 336.471; SMILES C[NH+](C)CCc1c[nH]c2ccc(CS(=O)(=O)N3CCCC3)cc12; InChIKey WKEMJKQOLOHJLZ-UHFFFAOYSA-O; synonyms 1-(((3-(2-(Dimethylamino)ethyl)indol-5-yl)methyl)sulfonyl)pyrrolidine; N,N-dimethyl-2-{5-[(pyrrolidin-1-ylsulfonyl)methyl]-1H-indol-3-yl}ethanamine; MetaCyc CPD-25119
sulindac sulfide (cpd47082): formula C20H16FO2S, charge -1, mass 339.404; SMILES CSc1ccc(/C=C2/C(C)=C(CC(=O)[O-])c3cc(F)ccc32)cc1; InChIKey LFWHFZJPXXOYNR-MFOYZWKCSA-M; synonyms {(1Z)-5-fluoro-2-methyl-1-[4-(methylsulfanyl)benzylidene]-1H-inden-3-yl}acetic acid; MetaCyc CPD-25101
bromfenac sodium salt sesquihydrate (cpd47083): formula C30H28Br2N2Na2O9, mass 766.347; synonyms bromfenac monosodium salt sesquihydrate; bromfenac sodium; bromfenac sodium hydrate; sodium 2-amino-3-(4-bromobenzoyl) phenylacetate sesquihydrate; sodium [2-amino-3-(4-bromobenzoyl)phenyl]acetate sesquihydrate; sodium [2-amino-3-(4-bromobenzoyl)phenyl]acetate--water (2/3); sodium [2-amino-3-(p-bromobenzoyl)phenyl]acetate sesquihydrate; MetaCyc CPD-25067
benoxaprofen (cpd47084): formula C16H11ClNO3, charge -1, mass 300.721; SMILES CC(C(=O)[O-])c1ccc2oc(-c3ccc(Cl)cc3)nc2c1; InChIKey MITFXPHMIHQXPI-UHFFFAOYSA-M; synonyms (+-)-benoxaprofen; (1)-2-(4-Chlorophenyl)benzoxazole-5-propionic acid; 2-(4-chlorophenyl)-alpha-methyl-5-benzoxazoleacetic acid; 2-(p-chlorophenyl)-alpha-methyl-5-benzoxazoleacetic acid; 2-[2-(4-chlorophenyl)-1,3-benzoxazol-5-yl]propanoic acid; DL-benoxaprofen; Lilly 90459; benoxaprofene; MetaCyc CPD-25198
nifuroxime (cpd47085): MetaCyc CPD0-2696
flunixin (cpd47086): formula C14H10F3N2O2, charge -1, mass 295.24; SMILES Cc1c(Nc2ncccc2C(=O)[O-])cccc1C(F)(F)F; InChIKey NOOCSNJCXJYGPE-UHFFFAOYSA-M; synonyms 2-((2-methyl-3-(trifluoromethyl)phenyl)amino)-3-pyridinecarboxylic acid; 2-(alpha(3),alpha(3),alpha(3)-trifluoro-2,3-xylidino)nicotinic acid; 2-{[2-methyl-3-(trifluoromethyl)phenyl]amino}nicotinic acid; Sch 14714; flunixine; flunixino; flunixinum; MetaCyc CPD-25154
amfenac sodium hydrate (cpd47087): formula C15H14NNaO4, mass 295.27; synonyms 2-amino-3-benzoylbenzeneacetic acid, monosodium salt, monohydrate; AHR-5850D; amfenac sodium; sodium (2-amino-3-benzoylphenyl)acetate monohydrate; sodium (2-amino-3-benzoylphenyl)acetate--water (1/1); MetaCyc CPD-25136
formylurea (cpd47088): formula C2H4N2O2, charge 0, mass 88.066; SMILES NC(=O)NC=O; InChIKey JOWMUPQBELRFRZ-UHFFFAOYSA-N; MetaCyc CPD-21693